EC 2.1.1.29: tRNA (cytosine-5-)-methyltransferase (BRENDA)
Class: Transferases > Transferring one-carbon groups > Methyltransferases
transferred to EC 2.1.1.202 [multisite-specific tRNA:(cytosine-C5)-methyltransferase], EC 2.1.1.203 [tRNA (cytosine34-C5)-methyltransferase] and EC 2.1.1.204 [RNA (cytosine38-C5)-methyltransferase]